An enzyme

## Reaction
Selective cleavage at Arg! bonds in fibrinogen to form fibrin and release fibrinopeptides A and B

This enzyme is venombin AB.
EC 3.4.21.55
Class: Hydrolases > Acting on peptide bonds (peptidases) > Serine endopeptidases
Also called: gabonase; okinaxobin II; Bitis gabonica venom serine proteinase; afaacytin

## Comment
From the venom of the Gaboon viper Bitis gabonica. Activates Factor XIII. Not inhibited by antithrombin III/heparin or hirudin, unlike EC 3.4.21.5, thrombin

## History
EC 3.4.21.55 created 1989

## References
Pirkle H et al. Thrombin-like enzyme from the venom of Bitis gabonica. Purification, properties, and coagulant actions. J Biol Chem 261:8830-5 (1986) PMID:3522580
